Subunit: RPAP3
Organism: Homo sapiens

Complexes listed under this subunit:
1. TARBP2, RPAP3 [PDB; PDB:6zbk]
2. RPAP3 x2, PIH1D1 x2 [Havugimana2012, PDB, hu.MAP2; PDB:6gxz]